4-chloro-1,2-diaminobenzene
Canis lupus familiaris, Comparative Toxicogenomics Database, MeSH C015060

Effects on cell and tissue processes:
- 4-chloro-1,2-diaminobenzene results in increased apoptotic process, in Kidney, Cell Line (PMID 22778066)
- 4-chloro-1,2-diaminobenzene results in decreased cell population proliferation, in Kidney, Cell Line (PMID 22778066)
- 4-chloro-1,2-diaminobenzene results in decreased glutathione biosynthetic process, in Kidney, Cell Line (PMID 22778066)
- 4-chloro-1,2-diaminobenzene results in increased negative regulation of mitotic cell cycle, in Kidney, Cell Line (PMID 22778066)
- 4-chloro-1,2-diaminobenzene results in increased reactive oxygen species metabolic process, in Kidney, Cell Line (PMID 22778066)
